Nat8 (MGI:MGI:1915646)
GO-CAM causal activity model. Organism: Mus musculus.

Annotated activities:
- Nat8 acts causally upstream of or within negative regulation of cell adhesion [sequence alignment: PMID 11397015]
Other statements:
- Nat8 (located in Golgi apparatus) [sequence alignment: PMID 11397015]
- Nat8 (located in endoplasmic reticulum) [sequence alignment: PMID 11397015]
- Nat8 (located in not late recombination nodule) [sequence alignment: PMID 11397015]